The Fat Storage-inducing Transmembrane Protein 2 (FIT2) Family (TC 9.B.287)
============================================================

Transporter Classification Database family. Class 9: Incompletely Characterized Transport Systems; subclass 9.B: Putative transport proteins. 5 transport systems.

9.B.287.1.1  The Fit2 protein of 262 aas and 5 TMSs in a 3 + 2 arrangement. Functions in fat storage and lipid droplet formation (Agrawal et al. 2018).
Example: Fit2 of Homo sapiens
Protein: FITM2 (Q8N6M3) - Acyl-coenzyme A diphosphatase FITM2 - Homo sapiens (Human) - 5 TMS - Endoplasmic reticulum membrane / Multi-pass membrane protein

9.B.287.1.2  Uncharacterized FIT2 homologue of 362 aas and 6 TMSs in a 1 + 2 + 1 + 2 arrangement.
Example: UP of Myceliophthora thermophila (Sporotrichum thermophile)
Protein: G2QCT9 - Uncharacterized protein - Myceliophthora thermophila (strain ATCC 42464 / BCRC 31852 / DSM 1799) - 6 TMS

9.B.287.1.3  Uncharacterized protein of 352 aas and 7 TMSs in a 3 + 1 + 1 + 2 TMS arrangement.
Example: UP of Tetranychus urticae (Two-spotted spider mite)
Protein: T1KRF3 - Uncharacterized protein - Tetranychus urticae (Two-spotted spider mite) - 7 TMS

9.B.287.1.4  Uncharacterized protein of 274 aas and 6 TMSs in a 2 + 1 + 3 TMS arrangement, Yft2.
Example: Yft2 of Saccharomyces cerevisiae (Baker's yeast)
Protein: B3LFX9 - Uncharacterized protein - Saccharomyces cerevisiae (strain RM11-1a) (Baker's yeast) - 6 TMS

9.B.287.1.5  Fat storage-inducing transmembrane protein 1, FIT1, of 292 aas and 6 TMSs in a 3 + 3 TMS arrangement (Naser et al. 2022).
Example: FIT1 of Mus musculus
Protein: NP_081084 - NP_081084.1 fat storage-inducing transmembrane protein 1 - Mus musculus - 6 TMS